A KEGG ortholog group

## Reactions catalysed
* Phosphoribosyl-AMP + H2O <=> 5-(5-Phospho-D-ribosylaminoformimino)-1-(5-phosphoribosyl)-imidazole-4-carboxamide (R04037)

## Pathways
* Histidine metabolism (map00340)
* Metabolic pathways (map01100)
* Biosynthesis of secondary metabolites (map01110)
* Biosynthesis of amino acids (map01230)

## Modules
* Histidine biosynthesis, PRPP => histidine (M00026)

## Functional classification
* Enzymes > 3. Hydrolases > 3.5  Acting on carbon-nitrogen bonds, other than peptide bonds > 3.5.4  In cyclic amidines > 3.5.4.19  this ortholog

Name of this ortholog: phosphoribosyl-AMP cyclohydrolase
KEGG ortholog K01496
Symbol: hisI
EC: 3.5.4.19

## Genes in model organisms
* Mycobacterium tuberculosis H37Rv: hisI
* Pseudomonas aeruginosa PAO1: hisI

## Cross-references
* COG: COG0139
* GO: 0004635

## References
* Sivaraman J et al. Crystal structure of Methanobacterium thermoautotrophicum phosphoribosyl-AMP cyclohydrolase HisI. Biochemistry 44:10071-80 (2005) doi:10.1021/bi050472w
